dopamine degradation
Source: HumanCyc, through Pathway Commons. Organism: Homo sapiens.
Genes (5): ALDH3A2, COMT, MAOA, MAOB, SULT1A3
Small molecules (25): (3,4-dihydroxyphenyl)acetate; (R)-amphetamine; (S)-amphetamine; 2-cyano-3-(3,4-dihydroxy-5-nitrophenyl)-N,N-diethyl-2-propenamide; 3'-phosphonato-5'-adenylyl sulfate(4-); 3,4-dihydroxyphenylacetaldehyde; 3-methoxytyraminium; ATP(4-); Nitecapone; S-adenosyl-L-homocysteine zwitterion; S-adenosyl-L-methionine zwitterion; adenosine 3',5'-bismonophosphate(4-); ammonium; calcium(2+); clorgyline; dopamine 3-O-sulfate zwitterion; dopaminium(1+); homovanillate; hydrogen peroxide; magnesium(2+); nordihydroguaiaretic acid; octyl beta-D-glucopyranoside; phentermine(1+); tolcapone; tropolone
These relations were computed from reaction records, so a cited paper may support only one of the underlying steps.

Relations between its molecules:
Each of Nitecapone, magnesium(2+), 3-methoxytyraminium, calcium(2+), S-adenosyl-L-homocysteine zwitterion, nordihydroguaiaretic acid, 2-cyano-3-(3,4-dihydroxy-5-nitrophenyl)-N,N-diethyl-2-propenamide affects COMT [PMID 6693904, 7082642, 7703232].
Each of ATP(4-), adenosine 3',5'-bismonophosphate(4-) affects SULT1A3 [PMID 3860259].
clorgyline affects MAOA [PMID 1905457, 2125217, 6443171, 6493360, 9162023, 11245920 and 14 more].
octyl beta-D-glucopyranoside affects MAOA [PMID 6870271, 11812236].
Each of (R)-amphetamine, (S)-amphetamine affects MAOA [PMID 2125217, 11812236].
phentermine(1+) affects MAOA [PMID 11812236, 11911838].
tolcapone affects COMT [PMID 1847521, 1977408, 2089102, 6693904, 7082642, 7703232 and 16 more].
tropolone affects COMT [PMID 1847521, 6693904, 7082642, 7703232].
ALDH3A2 catalyses a step that precedes the step catalysed by COMT.
Each of MAOA, MAOB catalyses a step that precedes the step catalysed by ALDH3A2 [PMID 3996536, 4156831, 8920635, 9653080, 9884322, 9924972 and 5 more].
(3,4-dihydroxyphenyl)acetate is consumed under control of COMT [PMID 1847521, 13416264].
3,4-dihydroxyphenylacetaldehyde is consumed under control of ALDH3A2.
3'-phosphonato-5'-adenylyl sulfate(4-) is consumed under control of SULT1A3 [PMID 3860259, 6139755, 6770210, 6950087, 8126143, 9463486 and 11 more].
S-adenosyl-L-methionine zwitterion is consumed under control of COMT [PMID 6693904, 7057187, 7082642, 7703232, 8968737, 10581325 and 5 more].
dopaminium(1+) is consumed under control of COMT [PMID 1847521, 6693904, 7057187, 7082642, 7703232, 10581325 and 3 more]; MAOA [PMID 6408492, 8920635, 9653080, 11812236, 15035803]; MAOB [PMID 8920635, 9653080, 15035803, 16402116]; SULT1A3 [PMID 3860259, 6139755, 6770210, 14622112, 15358107].
(3,4-dihydroxyphenyl)acetate is used to produce S-adenosyl-L-homocysteine zwitterion, homovanillate.
3,4-dihydroxyphenylacetaldehyde is used to produce (3,4-dihydroxyphenyl)acetate [PMID 2071588, 11306106].
3'-phosphonato-5'-adenylyl sulfate(4-) is used to produce dopamine 3-O-sulfate zwitterion; adenosine 3',5'-bismonophosphate(4-) [PMID 1147079, 1330860, 1554716, 1588921, 1898735, 1899619 and 116 more].
S-adenosyl-L-methionine zwitterion is used to produce 3-methoxytyraminium, homovanillate; S-adenosyl-L-homocysteine zwitterion [PMID 14705, 657528, 1508200, 1556110, 2585022, 2758725 and 350 more].
dopaminium(1+) is used to produce 3-methoxytyraminium, dopamine 3-O-sulfate zwitterion; hydrogen peroxide [PMID 6408492, 8920635, 9653080, 15035803]; 3,4-dihydroxyphenylacetaldehyde, ammonium [PMID 8920635, 9653080, 15035803]; S-adenosyl-L-homocysteine zwitterion [PMID 7057187, 10581325, 18794526, 18953341, 20976142]; adenosine 3',5'-bismonophosphate(4-) [PMID 6139755, 6770210, 11535246, 14622112, 15293241, 15358107].
ALDH3A2 controls production of (3,4-dihydroxyphenyl)acetate.
COMT controls production of homovanillate; 3-methoxytyraminium [PMID 6693904, 7082642, 7703232]; S-adenosyl-L-homocysteine zwitterion [PMID 6693904, 7057187, 7082642, 7703232, 8968737, 10581325 and 4 more].
MAOA controls production of hydrogen peroxide [PMID 2764901, 3996536, 4156831, 4398930, 6408492, 8211186 and 12 more]; 3,4-dihydroxyphenylacetaldehyde [PMID 8920635, 9653080, 11812236, 15035803]; ammonium [PMID 2764901, 3996536, 4156831, 6408492, 8255365, 8920635 and 9 more].
MAOB controls production of hydrogen peroxide [PMID 3996536, 4016087, 4156831, 6788990, 8255365, 8920635 and 9 more]; 3,4-dihydroxyphenylacetaldehyde [PMID 8920635, 9653080, 15035803, 16402116]; ammonium [PMID 3996536, 4156831, 8255365, 8920635, 9653080, 9924972 and 7 more].
SULT1A3 controls production of dopamine 3-O-sulfate zwitterion [PMID 3860259]; adenosine 3',5'-bismonophosphate(4-) [PMID 3860259, 6139755, 6770210, 6950087, 8126143, 9463486 and 11 more].
(3,4-dihydroxyphenyl)acetate reacts with S-adenosyl-L-methionine zwitterion [PMID 13416264].
3'-phosphonato-5'-adenylyl sulfate(4-) reacts with dopaminium(1+) [PMID 6139755, 6770210, 11535246, 14622112, 15293241, 15358107].
S-adenosyl-L-methionine zwitterion reacts with dopaminium(1+) [PMID 7057187, 10581325, 18794526, 18953341, 20976142].